C1b-C2b:*-*:C1d+C5a-C2c+C5a; C1d-C2c:O1a-*:C1a+C1b+C6a-C1a+C2b+C6a
KEGG reaction class RC02479 (atom-type changes at the reaction centre, the different atoms and the matched atoms)

Substrate-product pairs:
* (3S)-Citramalyl-CoA / 3-Methylfumaryl-CoA

Reactions:
* 3-Methylfumaryl-CoA + H2O <=> (3S)-Citramalyl-CoA (R09282)

Pathways:
* Other carbon fixation pathways (rn00720)
* Metabolic pathways (rn01100)
* Microbial metabolism in diverse environments (rn01120)
* Carbon metabolism (rn01200)

Orthologs:
* 3-methylfumaryl-CoA hydratase [EC:4.2.1.153] (K09709)
